A drug

## Properties
Formula: C6584H10134N1754O2042S44
Exact mass: 147851.0775
Mol weight: 147942.38
Type: Peptide Monoclonal antibody
Sequence: (Heavy chain) EVQLVESGGG LVQPGGSLRL SCAASGFTFS NYWMNWVRQA PGKGLEWVAA INQDGSEKYY VGSVKGRFTI SRDNAKNSLY LQMNSLRVED TAVYYCVRDY YDILTDYYIH YWYFDLWGRG TLVTVSSAST KGPSVFPLAP SSKSTSGGTA ALGCLVKDYF PEPVTVSWNS GALTSGVHTF PAVLQSSGLY SLSSVVTVPS SSLGTQTYIC NVNHKPSNTK VDKRVEPKSC DKTHTCPPCP APELLGGPSV FLFPPKPKDT LMISRTPEVT CVVVDVSHED PEVKFNWYVD GVEVHNAKTK PREEQYNSTY RVVSVLTVLH QDWLNGKEYK CKVSNKALPA PIEKTISKAK GQPREPQVYT LPPSREEMTK NQVSLTCLVK GFYPSDIAVE WESNGQPENN YKTTPPVLDS DGSFFLYSKL TVDKSRWQQG NVFSCSVMHE ALHNHYTQKS LSLSPGK (Light chain) EIVLTQSPGT LSLSPGERAT LSCRASQSVS SSYLAWYQQK PGQAPRLLIY GASSRATGIP DRFSGSGSGT DFTLTISRLE PEDFAVYYCQ QYGSSPCTFG QGTRLEIKRT VAAPSVFIFP PSDEQLKSGT ASVVCLLNNF YPREAKVQWK VDNALQSGNS QESVTEQDSK DSTYSLSSTL TLSKADYEKH KVYACEVTHQ GLSSPVTKSF NRGEC (Disulfide bridge: H22-H96, H154-H210, H271-H331, H377-H435, H236-H'236, H239-H'239, L23-L89, L135-L195, H230-L215)

## Efficacy
Antipsoriatic, Anti-IL-17A antibody

## Diseases
Plaque psoriasis
Psoriatic arthritis
Ankylosing spondylitis

## Targets
IL17A

## Pathways of the targets
Cytokine-cytokine receptor interaction (hsa04060)
Rheumatoid arthritis (hsa05323)

## Class
Immunological agent
DG02019  Interleukin inhibitor

This drug is Secukinumab (USAN/INN).
KEGG drug D09967
Also called: Secukinumab (genetical recombination) (JAN); Cosentyx (TN)

## Classification
Anatomical Therapeutic Chemical (ATC) classification > L ANTINEOPLASTIC AND IMMUNOMODULATING AGENTS > L04 IMMUNOSUPPRESSANTS > L04A IMMUNOSUPPRESSANTS > L04AC Interleukin inhibitors > L04AC10 Secukinumab
USP drug classification > Immunological Agents > Immunological Agents, Other > Interleukin Blockers > Secukinumab
Therapeutic category of drugs in Japan > 3  Agents affecting metabolism > 39  Other agents affecting metabolism > 399  Miscellaneous > 3999  Others
Drug groups > Immunological agent > DG02019  Interleukin inhibitor
Drug classes > Immunological agent > DG02019  Interleukin inhibitor
Target-based classification of drugs > Signaling molecules and receptors > Cytokines > Interleukins > IL17A
New drug approvals in the USA [br08319.html] > New molecular entities and new therapeutic biological products
New drug approvals in Europe [br08329.html] > European public assessment reports (EPAR) authorised medicine
New drug approvals in Japan [br08318.html] > Drugs with new active ingredients
New drug approvals in the USA, Europe and Japan [br08328.html] > Approval dates by FDA, EMA and PMDA

## Comment
Therapeutic category: 3999
ATC code: L04AC10
Product: D09967<JP/US>

## Cross-references
CAS: 1229022-83-6
PubChem: 124490635
